Pathway figure: Pathogenesis of IL-17-correlated disease and different targets of therapy
Paper: Role of the IL-23/IL-17 Pathway in Rheumatic Diseases: An Overview. Claudia Schinocca, et al. Front Immunol. 2021;12:637829. PMC7937623, F2
Automatic matches of the figure's words to Homo sapiens gene names (unchecked): IL37, IL23A, IL17A, TH, IL6, TNF, NELFCD, IL12A, IL12B

Caption: Pathogenesis of IL-17-correlated disease and different targets of therapy. IFN-γ, interferon-γ; IL, interleukin; Th, T helper; TNF-α, Tumor necrosis factor.
